EC 1.5.1.B1: flavin:NADH reductase (BRENDA)
Reaction: FAD + NADH + H+ = FADH2 + NAD+
Class: Oxidoreductases > Acting on the CH-NH group of donors > With NAD+ or NADP+ as acceptor
Synonyms: FAD reductase, FAD:NADH reductase, flavin reductase, flavin:NADH reductase, fre, HpaC, NAD(P)H-flavin oxidoreductase, NADH-flavin oxidoreductase, NADH:flavin oxidoreductase, PrnF